Fatty acid biosynthesis in Treponema denticola (strain ATCC 35405 / DSM 14222 / CIP 103919 / JCM 8153 / KCTC 15104)

Class: Lipid metabolism

Member: Acyl carrier protein, gene acpP (TDE_1026), UniProt Q73NX6
  Location: Cytoplasm
  Function: Carrier of the growing fatty acid chain in fatty acid biosynthesis.
  Evidence for the pathway: by sequence model
Member: Trans-2-enoyl-CoA reductase [NADH], gene fabV (TDE_0597), UniProt Q73Q47, EC 1.3.1.44
  a 2,3-saturated acyl-CoA + NAD(+) = a (2E)-enoyl-CoA + NADH + H(+) [RHEA:18177] PMID:17382934, PMID:22906002, PMID:23050861
  Regulation: Inhibited by lauroyl-CoA.
  Evidence for the pathway: curator inference
